crocetin biosynthesis

Source: MetaCyc pathway diagram

Processes:
1. O2 + zeaxanthin => β-citraurin + 3β-hydroxy-β-cyclocitral
   catalysed by: carotenoid cleavage dioxygenase 2
2. O2 + β-citraurin => 3β-hydroxy-β-cyclocitral + 8',8-diapocarotene-8',8-dial
   catalysed by: carotenoid cleavage dioxygenase 2
3. 3β-hydroxy-β-cyclocitral + UDP-α-D-glucose => H+ + picrocrocin + UDP
4. heat + picrocrocin => D-glucopyranose + safranal
5. 8',8-diapocarotene-8',8-dial + 2 A + 2 H2O => crocetin + 2 A(H2) + 2 H+

Identifier: PWY-5397
